Relations of Homo sapiens FLYWCH1 in Comparative Toxicogenomics Database, through Pathway Commons
This database curates links between chemicals and genes. Its gene-to-gene pairs are inferred by rule, often only because both genes are linked to the same chemical, so the cited papers may not show a direct effect.

FLYWCH1 has its state changed by AQP7 [PMID 11972053, 32406909]; AQP9 [PMID 11972053, 19341753, 32406909]; AS3MT [PMID 28537708, 32406909]; CTSL [PMID 23968587, 32406909]; GSTO1 [PMID 16930657, 32406909]; PNP [PMID 12928150, 19248796, 32406909]; SLCO1B1 [PMID 16479312, 32406909].
FLYWCH1 is affected by 2-palmitoylglycerol [PMID 37199045]; CGP 52608 [PMID 28238834]; FR900359 [PMID 37730182]; N(alpha)-methyl-L-tryptophan [PMID 31054353]; Resveratrol [PMID 23557933]; aflatoxin B1 [PMID 22100608]; aristolochic acid A [PMID 33212167]; arsenite(3-) [PMID 32406909]; benzo[a]pyrene [PMID 27901495]; caffeine [PMID 35688186]; cisplatin [PMID 27392435]; cobalt dichloride [PMID 19320972]; ethyl methanesulfonate [PMID 23649840]; methyl methanesulfonate [PMID 23649840]; paracetamol [PMID 22230336]; propanal [PMID 26079696]; sodium arsenite [PMID 34032870]; titanium dioxide [PMID 34973136]; valproic acid [PMID 28001369, 29154799].
FLYWCH1 is in a complex with G3BP1; RORA.